Mir101b (MGI:MGI:3618696)
Organism: Mus musculus
Type: Gene Ontology causal activity model

Annotated activities:
- Mir101b acts causally upstream of or within cellular response to mechanical stimulus [direct assay: PMID 25959411]
- Mir101b acts causally upstream of or within cellular response to tumor necrosis factor [expression pattern: PMID 24349514]
- Mir101b acts causally upstream of or within cellular response to amino acid stimulus (occurs in liver) [direct assay: PMID 20548288]
- Mir101b acts causally upstream of or within miRNA-mediated post-transcriptional gene silencing [sequence orthology: PMID 23390134]
- Mir101b acts causally upstream of or within long-term synaptic potentiation [expression pattern: PMID 25858512]
Other statements:
- Mir101b (located in synapse) [direct assay: PMID 23390134]
- Mir101b (part of RISC complex) [direct assay: PMID 23185045]